BTNL9 (Homo sapiens): relations recorded in Comparative Toxicogenomics Database
This database curates links between chemicals and genes. Its gene-to-gene pairs are inferred by rule, often only because both genes are linked to the same chemical, so the cited papers may not show a direct effect.

BTNL9 has its state changed by CXCL8 [PMID 25435355, 28238931]; HSPA1A [PMID 25435355, 31730894].
BTNL9 is affected by 17beta-estradiol [PMID 20660070]; Aflatoxin B2 alpha [PMID 30157460]; CGP 52608 [PMID 28238834]; N(alpha)-methyl-L-tryptophan [PMID 31054353]; N,N-diethyl-m-toluamide [PMID 27091632]; Resveratrol [PMID 23557933]; benzo[a]pyrene [PMID 25435355, 27901495]; bisphenol A [PMID 31601247]; cisplatin [PMID 27392435]; doxorubicin [PMID 29803840]; fulvestrant [PMID 31601247]; nickel atom [PMID 24768652]; progesterone [PMID 20660070]; valproic acid [PMID 28001369].
BTNL9 is in a complex with RORA.